4-Hydroxy-2,3,3',4',5-pentachlorobiphenyl
KEGG compound C14381
Also called: 2,3,3',4',5-Pentachloro-4-biphenylol

Properties:
  Formula: C12H5Cl5O
  Exact mass: 339.8783
  Mol weight: 342.4325

Cross-references:
  CAS: 152969-11-4
  PubChem: 17395381
  ChEBI: 34418
  NIKKAJI: J917.029D
